MNXR169326: calcidiol 1-monooxygenase

Reaction: 2 reduced [adrenodoxin] (MNXM1091352) + secalciferol (MNXM1101169) + O2 (MNXM735438) = 2 oxidized [adrenodoxin] (MNXM1091353) + calcitetrol (MNXM1104507) + H2O (WATER)
Not balanced or not checked.
Compounds:
- reduced [adrenodoxin] (MNXM1091352; rheaG:9998)
- secalciferol (MNXM1101169; chebi:28818), C27H44O3, charge 0, SMILES C=C1CC[C@H](O)C/C1=C/C=C1\CCC[C@]2(C)[C@@H]([C@H](C)CC[C@@H](O)C(C)(C)O)CC[C@@H]12
- O2 (MNXM735438; chebi:15379), O2, charge 0, SMILES O=O
- oxidized [adrenodoxin] (MNXM1091353; rheaG:9999)
- calcitetrol (MNXM1104507; chebi:47799), C27H44O4, charge 0, SMILES C=C1/C(=C\C=C2/CCC[C@]3(C)[C@@H]([C@H](C)CC[C@@H](O)C(C)(C)O)CC[C@@H]23)C[C@@H](O)C[C@@H]1O
- H2O (WATER; mnx:WATER), H2O, charge 0, SMILES [H]O[H]
EC numbers: 1.14.15.18 (calcidiol 1-monooxygenase)

The same reaction in each source database:
- Rhea 49064: secalciferol + 2 reduced [adrenodoxin] + O2 + 2 H(+) = calcitetrol + 2 oxidized [adrenodoxin] + H2O
